Organism: Prochlorococcus marinus (strain MIT 9301)

Member: Acyl carrier protein, gene acpP (P9301_18011), UniProt A3PF99
  Location: Cytoplasm
  Function: Carrier of the growing fatty acid chain in fatty acid biosynthesis.
  Evidence for the pathway: by sequence model
Member: Beta-ketoacyl-[acyl-carrier-protein] synthase III, gene fabH (P9301_01551), UniProt A3PAK3, EC 2.3.1.180
  malonyl-[ACP] + acetyl-CoA + H(+) = 3-oxobutanoyl-[ACP] + CO2 + CoA [RHEA:12080]
  Location: Cytoplasm
  Function: Catalyzes the condensation reaction of fatty acid synthesis by the addition to an acyl acceptor of two carbons from malonyl-ACP. Catalyzes the first condensation reaction which initiates fatty acid synthesis and may therefore play a role in governing the total rate of fatty acid production. Possesses both acetoacetyl-ACP synthase and acetyl transacylase activities. Its substrate specificity determines the biosynthesis of branched-chain and/or straight-chain of fatty acids.
  Evidence for the pathway: by sequence model

Pathway: fatty acid biosynthesis (lipid metabolism) in Prochlorococcus marinus (strain MIT 9301).
